Drug: Sitagliptin (USAN/INN)
KEGG drug D08516

## Properties
Formula: C16H15F6N5O
Exact mass: 407.1181
Mol weight: 407.31

## Efficacy
Antidiabetic, Dipeptidyl peptidase-4 (DPP-4) inhibitor

## Targets
DPP4 (CD26)

## Pathways of the targets
Protein digestion and absorption (hsa04974)

## Class
Antidiabetic agent
DG02044  Hypoglycemic agent
DG01601  DPP-4 inhibitor

## Classification
Anatomical Therapeutic Chemical (ATC) classification > A ALIMENTARY TRACT AND METABOLISM > A10 DRUGS USED IN DIABETES > A10B BLOOD GLUCOSE LOWERING DRUGS, EXCL. INSULINS > A10BH Dipeptidyl peptidase 4 (DPP-4) inhibitors > A10BH01 Sitagliptin
Drug groups > Antidiabetic agent > DG02044  Hypoglycemic agent > DG01601  DPP-4 inhibitor > DG00118  Sitagliptin
Drug classes > Antidiabetic agent > DG01601  DPP-4 inhibitor
Drug classes > Antidiabetic agent > DG02044  Hypoglycemic agent
Target-based classification of drugs > Peptidases and inhibitors > Serine peptidases > Prolyl oligopeptidase family > DPP4 (CD26)

## Comment
Treatment of type 2 diabetes mellitus and related disorders
ATC code: A10BH01
Chemical structure group: DG00118
Product (DG00118): D08516<US> D06645<JP/US> D13055<US>
Product (mixture): D10261<US> D11064<JP> D11066<US>

## Cross-references
CAS: 486460-32-6
PubChem: 96025201
ChEBI: 40237
PDB-CCD: 715[PDBj]
LigandBox: D08516
